Pathway figure: Schematic diagrams of the signaling pathways involved in macrophage reprogramming induced by chemotherapy-derived DAMPs
Paper: Chemotherapy-derived DAMPs drive reprogramming of tumor-associated macrophages toward a pro-inflammatory phenotype in hepatocellular carcinoma. Worawat Songjang, et al. Sci Rep. 2026;16(NA). PMC13237232, F7
Text mining of the figure suggests these Homo sapiens genes: HMGB1, TLR4, S100A9, STAT3, IRF3, TIRAP, MYD88, IRAK1, TRAF6, IRAK4
Text mining of the figure suggests these Mus musculus genes: Hmgb1, Tlr4, S100a9, Stat3, Irf3, Tirap, Myd88, Irak1, Traf6, Irak4, Tbk1

Caption: Schematic diagrams of the signaling pathways involved in macrophage reprogramming induced by chemotherapy-derived DAMPs. Treatment of HepG2 cells with sorafenib or oxaliplatin induces immunogenic cell death, resulting in the release of DAMPs (HMGB1, HSP90, and S100A9). These extracellular mediators bind to pattern recognition receptors (RAGE and TLR4) on the surface of macrophages. The solid red arrows indicate the primary signaling axis identified in this investigation: DAMP-mediated activation of the MyD88-dependent pathway and DIA-1/TIRAP recruitment, which converges on the MEK/MAPK and ERK signaling cascade. This leads to the activation of the transcription factor AP-1 and subsequent pro-inflammatory gene transcription. Dashed grey lines represent canonical signaling pathways (including PI3K/AKT, JAK/STAT, and NF-κB) previously reported in literature but observed to be distinct from the primary ERK-driven mechanism in this model
